Tetrahydrofolate biosynthesis
Source: PANTHER, through Pathway Commons. Organism: Homo sapiens.
Genes (5): DHFR, DHFR2, FPGS, GCH1, TYMS
Small molecules (16): (2-amino-4-hydroxy-7,8-dihydropteridin-6-yl)methyl trihydrogen diphosphate; (6S)-5,6,7,8-tetrahydrofolic acid; 2-amino-6-(hydroxymethyl)-7,8-dihydropteridin-4-ol; 4-amino-4-deoxychorismate(2-); 4-aminobenzoate; 7,8-dihydroneopterin; 7,8-dihydroneopterin 3'-phosphate; GTP(4-); chorismate(2-); formate; glutamate(2-); glutamine; glycine; glycolaldehyde; pyruvate; serine
The pairs below are inferred automatically from reactions and complexes. Any citations are for those, not for the pair itself.

Relations between its molecules:
- DHFR catalyses a step that precedes the step catalysed by DHFR2 [PMID 2248959, 6323448]; TYMS.
- DHFR2 catalyses a step that precedes the step catalysed by DHFR; TYMS [PMID 2248959, 2656695, 6323448, 11278511].
- FPGS catalyses a step that precedes the step catalysed by DHFR, DHFR2, TYMS.
- TYMS catalyses a step that precedes the step catalysed by DHFR2 [PMID 2248959, 2656695, 6323448, 11278511, 21876188]; DHFR [PMID 2243092, 2656695, 6323448, 6504041, 14967037].
- glutamate(2-) is consumed under control of DHFR, DHFR2, FPGS, TYMS.
- GTP(4-) is consumed under control of GCH1 [PMID 2500984, 7663943, 8068008].
- Each of (6S)-5,6,7,8-tetrahydrofolic acid, serine is used to produce glycine.
- 7,8-dihydroneopterin is used to produce 2-amino-6-(hydroxymethyl)-7,8-dihydropteridin-4-ol, glycolaldehyde.
- 2-amino-6-(hydroxymethyl)-7,8-dihydropteridin-4-ol is used to produce (2-amino-4-hydroxy-7,8-dihydropteridin-6-yl)methyl trihydrogen diphosphate.
- Each of glutamine, chorismate(2-) is used to produce 4-amino-4-deoxychorismate(2-), glutamate(2-).
- 4-amino-4-deoxychorismate(2-) is used to produce 4-aminobenzoate, pyruvate.
- GTP(4-) is used to produce formate [PMID 7663943, 8068008, 10727395].
- 7,8-dihydroneopterin 3'-phosphate is used to produce 7,8-dihydroneopterin.
- Each of DHFR, DHFR2, TYMS controls production of (6S)-5,6,7,8-tetrahydrofolic acid.
- GCH1 controls production of formate [PMID 2500984, 7663943, 8068008].
- (6S)-5,6,7,8-tetrahydrofolic acid reacts with serine.
- (2-amino-4-hydroxy-7,8-dihydropteridin-6-yl)methyl trihydrogen diphosphate reacts with 4-aminobenzoate.
- glutamine reacts with chorismate(2-).